Organism: Shewanella sp. (strain MR-7)

Sub-pathway: CTP from cytidine
Step 1 of 3: Uridine kinase, gene udk (Shewmr7_1732), UniProt Q0HVY0, EC 2.7.1.48
  uridine + ATP = UMP + ADP + H(+) [RHEA:16825]
  cytidine + ATP = CMP + ADP + H(+) [RHEA:24674]
  Location: Cytoplasm
  Evidence for the pathway: by sequence model

Pathway: CTP biosynthesis via salvage pathway (pyrimidine metabolism) in Shewanella sp. (strain MR-7).
